Organism: Mus musculus

Receptors in cell-cell communication lists:
Fzd2 (Frizzled-2): listed by Yuzwa 2016
Q8BQD1: listed by OmniPath ligrecextra; inhibition
Wnt1 (Proto-oncogene Wnt-1): listed by OmniPath ligrecextra; stimulation; PMID 9326585, 23331499
Wnt10a (Protein Wnt-10a): listed by OmniPath ligrecextra; inhibition
Wnt10b (Protein Wnt-10b): listed by OmniPath ligrecextra; inhibition
Wnt16 (Protein Wnt-16): listed by OmniPath ligrecextra; inhibition
Wnt2 (Protein Wnt-2): listed by OmniPath ligrecextra; inhibition
Wnt2b (Protein Wnt-2b): listed by OmniPath ligrecextra; inhibition
Wnt3 (Proto-oncogene Wnt-3): listed by OmniPath ligrecextra; inhibition
Wnt3a (Protein Wnt-3a): listed by OmniPath ligrecextra; inhibition; PMID 17462603
Wnt4 (Protein Wnt-4): listed by OmniPath ligrecextra; inhibition
Wnt6 (Protein Wnt-6): listed by OmniPath ligrecextra; inhibition
Wnt7a (Protein Wnt-7a): listed by OmniPath ligrecextra; inhibition
Wnt7b (Protein Wnt-7b): listed by OmniPath ligrecextra; inhibition
Wnt8a (Protein Wnt-8a): listed by OmniPath ligrecextra; stimulation; PMID 9326585, 23331499
Wnt9a (Protein Wnt-9a): listed by OmniPath ligrecextra; inhibition
Wnt9b (Protein Wnt-9b): listed by OmniPath ligrecextra; inhibition

Ligand: Frzb
Protein name: Secreted frizzled-related protein 3